Reaction: Lys-Ile-Val-Lys-Cys-Phe (MNXM162852) + Phe-Cys-Gly-Lys (MNXM168855) = Lys-Ile-Val-Lys-Cys-Phe-Phe-Cys-Gly-Lys (MNXM168253) + H2O (WATER)
Not balanced or not checked.
Compounds:
- Lys-Ile-Val-Lys-Cys-Phe (MNXM162852; sabiorkM:26868)
- Phe-Cys-Gly-Lys (MNXM168855; sabiorkM:26873), C20H31N5O5S, charge 0, SMILES NCCCCC(N=C(O)CN=C(O)C(CS)N=C(O)C(N)CC1=CC=CC=C1)C(=O)O
- Lys-Ile-Val-Lys-Cys-Phe-Phe-Cys-Gly-Lys (MNXM168253; sabiorkM:26874)
- H2O (WATER; mnx:WATER), H2O, charge 0, SMILES [H]O[H]

The same reaction in each source database:
- SABIO-RK: H2O + Lys-Ile-Val-Lys-Cys-Phe-Phe-Cys-Gly-Lys = Lys-Ile-Val-Lys-Cys-Phe + Phe-Cys-Gly-Lys

Names: HIV-1 retropepsin
EC numbers: 3.4.23.16 (HIV-1 retropepsin)
Source identifiers: SABIO-RK 11716
MetaNetX MNXR130730
